glycerol degradation II

2 reactions in ModelSEED biochemistry, ordered through shared intermediates.

1. glycerol:NAD+ 2-oxidoreductase (rxn00762): NAD + Glycerol <=> NADH + H+ + Glycerone. EC 1.1.1.6; dG'0 4.1 +/- 2.3 kcal/mol (openTECR)
2. ATP:glycerone phosphotransferase (rxn00744): ATP + Glycerone <=> ADP + H+ + Glycerone-phosphate. EC 2.7.1.29; dG'0 -3.1 +/- 1.5 kcal/mol (dGPredictor)

Classes: Glycerol Degradation; Alcohol Degradation; Fermentation to Alcohols; ; Generation of Precursor Metabolite and Energy; Degradation/Utilization/Assimilation

Contained in: superpathway of glycerol degradation to 1,3-propanediol; glycerol degradation to butanol